(S)-2-methylbutanoyl-[2-methylbutanoate polyketide synthase] (cpd41888) in ModelSEED biochemistry

Formed in:
- 2 NADPH + S-Adenosyl-L-methionine + 3 H+ + 2 Malonyl-CoA + holo-[2-methylbutanoate polyketide synthase] <=> H2O + 2 NADP + 2 CoA + 2 CO2 + S-Adenosyl-homocysteine + (S)-2-methylbutanoyl-[2-methylbutanoate polyketide synthase] (rxn51614)
Consumed in:
- monacolin J acid + (S)-2-methylbutanoyl-[2-methylbutanoate polyketide synthase] <=> lovastatin acid + holo-[2-methylbutanoate polyketide synthase] (rxn51646)
- ML-236A carboxylate + (S)-2-methylbutanoyl-[2-methylbutanoate polyketide synthase] <=> mevinic carboxylate + holo-[2-methylbutanoate polyketide synthase] (rxn54330)